Pathway figure: Mechanisms underlying the life-extending and tumor-inhibiting effects of calorie restriction in mammals
Paper: Mechanisms of Calorie Restriction: A Review of Genes Required for the Life-Extending and Tumor-Inhibiting Effects of Calorie Restriction. Toshimitsu Komatsu, et al. Nutrients. 2019 Dec;11(12):3068. PMC6950657, F1
Possible Homo sapiens genes, matched automatically to the figure's text: NPY, IGF1, IGF1R, MTOR

Caption: Mechanisms underlying the life-extending and tumor-inhibiting effects of calorie restriction in mammals. Inhibition of the growth hormone (GH)-insulin-like growth factor-1 (IGF-1) signal promotes activation of FoxO1, FoxO3, and Nrf2 transcription factors, resulting in activated target genes and inhibition of cancer and aging, and thus counteracting “inflammaging.” By contrast, attenuation of the GH-IGF-1 signal reduces activity of mechanistic target of rapamycin (Mtor). In C. elegans, the Daf-2 pathway regulates skn-1 (mammalian Nrf2), although no evidence for this regulation is shown in mammals. Sirtuins (Sirts) modulate activities of key molecules mediating calorie restriction (CR) effects by epigenetic mechanisms, mostly deacetylation. Dotted and straight lines represent attenuated and strengthened signals, respectively. Arrows and bars represent activation and inhibition of target molecules, respectively.
